Curated chemical-gene interactions, Comparative Toxicogenomics Database
Organism: Homo sapiens

Interactions in context:
- the compound inhibits the reaction [CD40 protein binds to CD40LG protein] (PMID 21219880)
- the compound inhibits the reaction [TNFRSF4 protein binds to TNFSF4 protein] (PMID 21219880)

Effects on cell and tissue processes:
- the compound affects the reaction [CNR1 protein results in increased neuron projection extension], in Neurons, Cell Line, Tumor (PMID 33049367)

Compound: gallein (MeSH C007820)
